Pathway figure: Noise-induced bistability and resolution of fate dichotomies
Paper: Notch pathway: a bistable inducer of biological noise?. Filip Vujovic, et al. Cell Commun Signal. 2019;17:133. PMC6805690, F6
Automatic matches of the figure's words to Homo sapiens gene names (unchecked): HES1, PTEN, NOTCH1, HEY1, CTNNB1, MDM2, SIRT1

Caption: Noise-induced bistability and resolution of fate dichotomies. a Integrated view of global network topology of Wnt/PI3K/Myc axis following integration of the Notch signaling pathway. b It is proposed that Notch signaling input combines enhanced autophagic flux with amplifications of translational noise in order to destabilize the existing cellular memory (i.e. destabilize thermodynamic stability) and to invoke bistability prior to biological decision-making. Resolution of such bistability requires integration of exogenous cues that amplify or terminate the Notch signalling pathway
